Glycolysis in Acetivibrio thermocellus (strain ATCC 27405 / DSM 1237 / JCM 9322 / NBRC 103400 / NCIMB 10682 / NRRL B-4536 / VPI 7372) (Clostridium thermocellum)

Class: Carbohydrate degradation

Sub-pathway: D-glyceraldehyde 3-phosphate and glycerone phosphate from D-glucose
Step 2 of 4: Glucose-6-phosphate isomerase, gene pgi (Cthe_0217), UniProt A3DBX9, EC 5.3.1.9
  alpha-D-glucose 6-phosphate = beta-D-fructose 6-phosphate [RHEA:11816]
  Location: Cytoplasm
  Evidence for the pathway: by sequence model

Sub-pathway: D-glyceraldehyde 3-phosphate from glycerone phosphate
Step 1 of 1: Triosephosphate isomerase, gene tpiA (Cthe_0139), UniProt A3DBQ1, EC 5.3.1.1
  D-glyceraldehyde 3-phosphate = dihydroxyacetone phosphate [RHEA:18585]
  Location: Cytoplasm
  Function: Involved in the gluconeogenesis. Catalyzes stereospecifically the conversion of dihydroxyacetone phosphate (DHAP) to D-glyceraldehyde-3-phosphate (G3P).
  Evidence for the pathway: by sequence model

Sub-pathway: pyruvate from D-glyceraldehyde 3-phosphate
Step 3 of 5: 2,3-bisphosphoglycerate-independent phosphoglycerate mutase, gene gpmI (Cthe_0140), UniProt A3DBQ2, EC 5.4.2.12
  (2R)-2-phosphoglycerate = (2R)-3-phosphoglycerate [RHEA:15901]
  Cofactors: Mn(2+)
  Evidence for the pathway: by sequence model
Step 4 of 5: Enolase, gene eno (Cthe_0143), UniProt A3DBQ5, EC 4.2.1.11
  (2R)-2-phosphoglycerate = phosphoenolpyruvate + H2O [RHEA:10164]
  Cofactors: Mg(2+)
  Location: Cytoplasm. Secreted. Cell surface
  Evidence for the pathway: by sequence model
